# NRXN1
Organism: Homo sapiens
Protein name: Neurexin-1

Ligands in cell-cell communication lists:
NLGN1 (Neuroligin-1): listed by Baccin 2019 (via LIANA), CellPhoneDB v5, CellTalkDB, Cellinker (via LIANA), ConnectomeDB2025, EMBRACE (via LIANA), ICELLNET v2, LIANA consensus, LRdb, NicheNet v1, NicheNet v2, OmniPath ligrecextra, Ramilowski 2015, connectomeDB2020, iTALK; Signaling by Neuroligin; ligand-receptor; plasma membrane ligand; inferred from the human pair; literature supported; stimulation; PMID 29100073, 22750515, 8576240, 14522992, 16242404, 18923512, 12796785
NLGN2 (Neuroligin-2): listed by Baccin 2019 (via LIANA), CellPhoneDB v5, CellTalkDB, Cellinker (via LIANA), ConnectomeDB2025, EMBRACE (via LIANA), LIANA consensus, LRdb, NicheNet v1, NicheNet v2, OmniPath ligrecextra, Ramilowski 2015, connectomeDB2020, iTALK; Signaling by Neuroligin; ligand-receptor; plasma membrane ligand; inferred from the human pair; literature supported; stimulation; PMID 29100073, 8576240, 16242404, 21424692, 18923512
NLGN3 (Neuroligin-3): listed by Baccin 2019 (via LIANA), CellPhoneDB v5, CellTalkDB, Cellinker (via LIANA), ConnectomeDB2025, EMBRACE (via LIANA), LIANA consensus, LRdb, NicheNet v1, NicheNet v2, OmniPath ligrecextra, Ramilowski 2015, connectomeDB2020, iTALK; Signaling by Neuroligin; ligand-receptor; plasma membrane ligand; inferred from the human pair; literature supported; stimulation; PMID 29100073, 8576240, 9325340, 18923512
NXPH1 (Neurexophilin-1): listed by Baccin 2019 (via LIANA), CellTalkDB, Cellinker (via LIANA), ConnectomeDB2025, EMBRACE (via LIANA), HPMR (via LIANA), LIANA consensus, LRdb, NicheNet v1, NicheNet v2, OmniPath ligrecextra, Ramilowski 2015, connectomeDB2020, iTALK; secreted ligand; inferred from the human pair; literature supported; stimulation; PMID 26198319, 32196115, 9856994, 8699246, 31566781
NXPH3 (Neurexophilin-3): listed by Baccin 2019 (via LIANA), CellTalkDB, Cellinker (via LIANA), ConnectomeDB2025, EMBRACE (via LIANA), LIANA consensus, LRdb, NicheNet v1, NicheNet v2, OmniPath ligrecextra, Ramilowski 2015, connectomeDB2020, iTALK; secreted ligand; inferred from the human pair; literature supported; stimulation; PMID 26198319, 32196115, 9856994, 31566781
NXPH2 (Neurexophilin-2): listed by Baccin 2019 (via LIANA), CellTalkDB, Cellinker (via LIANA), EMBRACE (via LIANA), LIANA consensus, LRdb, NicheNet v2, OmniPath ligrecextra, Ramilowski 2015, connectomeDB2020, iTALK; secreted ligand; literature supported; PMID 8699246
RPH3A (Rabphilin-3A): listed by Baccin 2019 (via LIANA), CellTalkDB, Cellinker (via LIANA), EMBRACE (via LIANA), LRdb, OmniPath ligrecextra, Ramilowski 2015, connectomeDB2020, iTALK; secreted ligand; literature supported; PMID 8901523
SYTL3 (Synaptotagmin-like protein 3): listed by CellTalkDB, Cellinker (via LIANA), EMBRACE (via LIANA), LRdb, OmniPath ligrecextra, Ramilowski 2015, iTALK; literature supported; PMID 26198319, 32196115, 11243866
NLGN4X (Neuroligin-4, X-linked): listed by CellPhoneDB v5, ConnectomeDB2025, LIANA consensus, NicheNet v2, connectomeDB2020; Signaling by Neuroligin; ligand-receptor; plasma membrane ligand; PMID 29100073, 20543817
CLSTN3 (Calsyntenin-3): listed by CellPhoneDB v5, ConnectomeDB2025; Signaling by Calsyntenin; ligand-receptor; inferred from the human pair; PMID 29100073, 32434929
LRRTM1 (Leucine-rich repeat transmembrane neuronal protein 1): listed by CellPhoneDB v5, ConnectomeDB2025; Signaling by Leucine-Rich Repeat Transmembrane Neuronal Protein; ligand-receptor; PMID 29100073, 20519524, 30262834
LRRTM2 (Leucine-rich repeat transmembrane neuronal protein 2): listed by CellPhoneDB v5, ConnectomeDB2025; Signaling by Leucine-Rich Repeat Transmembrane Neuronal Protein; ligand-receptor; PMID 29100073, 20064387, 20064388, 20519524, 21424692, 30262834
LRRTM3 (Leucine-rich repeat transmembrane neuronal protein 3): listed by CellPhoneDB v5, ConnectomeDB2025; Signaling by Leucine-Rich Repeat Transmembrane Neuronal Protein; ligand-receptor; inferred from the human pair; PMID 29100073, 26776509
LRRTM4 (Leucine-rich repeat transmembrane neuronal protein 4): listed by CellPhoneDB v5, ConnectomeDB2025; Signaling by Leucine-Rich Repeat Transmembrane Neuronal Protein; ligand-receptor; inferred from the human pair; PMID 29100073, 23911103
NLGN4Y (Neuroligin-4, Y-linked): listed by CellPhoneDB v5, NicheNet v2; Signaling by Neuroligin; ligand-receptor; PMID 29100073
ADGRL1 (Adhesion G protein-coupled receptor L1): listed by ConnectomeDB2025; most lists have ligand and receptor the other way round; inferred from the human pair; PMID 22262843
CBLN1 (Cerebellin-1): listed by ConnectomeDB2025; inferred from the human pair; PMID 20537373
CBLN2 (Cerebellin-2): listed by ConnectomeDB2025; inferred from the human pair; PMID 36205393
CLSTN1 (Calsyntenin-1): listed by CellPhoneDB v5; Signaling by Calsyntenin; ligand-receptor; PMID 29100073
CLSTN2 (Calsyntenin-2): listed by CellPhoneDB v5; Signaling by Calsyntenin; ligand-receptor; PMID 29100073
DAG1 (Dystroglycan 1): listed by ConnectomeDB2025; most lists have ligand and receptor the other way round; inferred from the human pair; PMID 25157101
PTPRT (Receptor-type tyrosine-protein phosphatase T): listed by NicheNet v1; predicted
TAFA1 (Chemokine-like protein TAFA-1): listed by ConnectomeDB2025; inferred from the human pair; PMID 32706374
TAFA2 (Chemokine-like protein TAFA-2): listed by ConnectomeDB2025; inferred from the human pair; PMID 32706374
TAFA3 (Chemokine-like protein TAFA-3): listed by ConnectomeDB2025; inferred from the human pair; PMID 32706374
TAFA4 (Chemokine-like protein TAFA-4): listed by ConnectomeDB2025; inferred from the human pair; PMID 32706374